Stilbene, coumarine and lignin biosynthesis in an organism that the file does not name
Subsystem of Published model iCB925, a genome-scale metabolic model of an organism that the file does not name. It holds 1 reaction and 3 genes.
The model file names no subsystems; reactions are grouped by the subsystem or pathway that their identifiers have in BiGG, VMH, KEGG or MetaCyc, so a group may be only a fragment of its pathway.

1. Beta-D-Glucosyl-2-coumarinate glucohydrolase (BDG2HCGHD), EC 3.2.1.21
   bdg2hc + h2o => 2coum + glc-D + h  (cytoplasm)
   Genes: Cbei_4566 or Cbei_1477 or Cbei_3814